Organism: Homo sapiens
Category: Signaling

Proteins
5'-nucleotidase (NT5E, P21589)

Pathway: Saim Momin (PW122244)